A compound

## Properties
* Formula: C19H24O3
* Exact mass: 300.1725
* Mol weight: 300.39

## Reactions
* this compound + Oxygen + [Reduced NADPH---hemoprotein reductase] <=> Estrone + Formate + [Oxidized NADPH---hemoprotein reductase] + H2O (R02351, EC 1.14.14.14)
* 19-Hydroxyandrost-4-ene-3,17-dione + [Reduced NADPH---hemoprotein reductase] + Oxygen <=> this compound + [Oxidized NADPH---hemoprotein reductase] + 2 H2O (R04759, EC 1.14.14.14)

## Pathways
* Steroid hormone biosynthesis (map00140)
* Metabolic pathways (map01100)

## Modules
* C19/C18-Steroid hormone biosynthesis, pregnenolone => androstenedione => estrone (M00110)

## Classification
* Lipids > ST  Sterol lipids > ST02 Steroids > ST0202 C19 steroids (androgens) and derivatives

This compound is 19-Oxoandrost-4-ene-3,17-dione.
KEGG compound C05297
Also called: 19-Oxoandrostenedione

## Cross-references
* PubChem: 7681
* ChEBI: 799
* LIPIDMAPS: LMST02020083
* J-GLOBAL: J101.998H
